Organism: not recorded
EC: 1.1.3.43

## Reactions catalysed
Paromamine + Oxygen <=> 6'-Dehydro-6'-oxoparomamine + Hydrogen peroxide
6'''-Deamino-6'''-hydroxyneomycin C  + Oxygen <=> 6'''-Deamino-6'''-oxoneomycin C + Hydrogen peroxide

Enzyme or complex: Paromamine 6'-oxidase (neoG, UniProt A0A1D8G9V1)